L-histidine biosynthesis in Cereibacter sphaeroides (strain ATCC 17025 / ATH 2.4.3) (Rhodobacter sphaeroides)

Class: Amino-acid biosynthesis

Sub-pathway: L-histidine from 5-phospho-alpha-D-ribose 1-diphosphate
Step 2 of 9: Phosphoribosyl-ATP pyrophosphatase, gene hisE (Rsph17025_2253), UniProt A4WUS9, EC 3.6.1.31
  1-(5-phospho-beta-D-ribosyl)-ATP + H2O = 1-(5-phospho-beta-D-ribosyl)-5'-AMP + diphosphate + H(+) [RHEA:22828]
  Location: Cytoplasm
  Evidence for the pathway: by sequence model
Step 3 of 9: Phosphoribosyl-AMP cyclohydrolase, gene hisI (Rsph17025_1163), UniProt A4WRQ0, EC 3.5.4.19
  1-(5-phospho-beta-D-ribosyl)-5'-AMP + H2O = 1-(5-phospho-beta-D-ribosyl)-5-[(5-phospho-beta-D-ribosylamino)methylideneamino]imidazole-4-carboxamide [RHEA:20049]
  Cofactors: Mg(2+), Zn(2+)
  Location: Cytoplasm
  Evidence for the pathway: by sequence model
Step 4 of 9: 1-(5-phosphoribosyl)-5-[(5-phosphoribosylamino)methylideneamino] imidazole-4-carboxamide isomerase, gene hisA (Rsph17025_2251), UniProt A4WUS7, EC 5.3.1.16
  1-(5-phospho-beta-D-ribosyl)-5-[(5-phospho-beta-D-ribosylamino)methylideneamino]imidazole-4-carboxamide = 5-[(5-phospho-1-deoxy-D-ribulos-1-ylimino)methylamino]-1-(5-phospho-beta-D-ribosyl)imidazole-4-carboxamide [RHEA:15469]
  Location: Cytoplasm
  Evidence for the pathway: by sequence model
Step 5 of 9: Imidazole glycerol phosphate synthase subunit HisF, gene hisF (Rsph17025_2252), UniProt A4WUS8, EC 4.3.2.10
  5-[(5-phospho-1-deoxy-D-ribulos-1-ylimino)methylamino]-1-(5-phospho-beta-D-ribosyl)imidazole-4-carboxamide + L-glutamine = D-erythro-1-(imidazol-4-yl)glycerol 3-phosphate + 5-amino-1-(5-phospho-beta-D-ribosyl)imidazole-4-carboxamide + L-glutamate + H(+) [RHEA:24793]
  Location: Cytoplasm
  Function: IGPS catalyzes the conversion of PRFAR and glutamine to IGP, AICAR and glutamate. The HisF subunit catalyzes the cyclization activity that produces IGP and AICAR from PRFAR using the ammonia provided by the HisH subunit.
  Evidence for the pathway: by sequence model
Step 6 of 9: Imidazoleglycerol-phosphate dehydratase, gene hisB (Rsph17025_2249), UniProt A4WUS5, EC 4.2.1.19
  D-erythro-1-(imidazol-4-yl)glycerol 3-phosphate = 3-(imidazol-4-yl)-2-oxopropyl phosphate + H2O [RHEA:11040]
  Location: Cytoplasm
  Evidence for the pathway: by sequence model
Step 7 of 9: Histidinol-phosphate aminotransferase, gene hisC (Rsph17025_2213), UniProt A4WUN9, EC 2.6.1.9
  L-histidinol phosphate + 2-oxoglutarate = 3-(imidazol-4-yl)-2-oxopropyl phosphate + L-glutamate [RHEA:23744]
  Cofactors: pyridoxal 5'-phosphate
  Evidence for the pathway: by sequence model
